Cd2ap mouse PMID:17606992
GO-CAM causal activity model. Organism: Mus musculus.

Activities:
1. activity of Cd2ap [direct assay: PMID 17606992]
   occurs in: podosome [PMID 17606992]

2. actin binding, enabled by Cd2ap [direct assay: PMID 17606992]
   occurs in: actin filament [PMID 17606992]

3. actin filament binding, enabled by Cd2ap [direct assay: PMID 17606992]
   occurs in: actin filament [PMID 17606992]

4. activity of Cd2ap [direct assay: PMID 17606992]
   is causally upstream of or within protein heterooligomerization [direct assay: PMID 17606992]

5. activity of Arhgap27 [direct assay: PMID 17606992]
   is causally upstream of or within protein heterooligomerization [direct assay: PMID 17606992]

6. actin filament binding, enabled by Arhgap27 [direct assay: PMID 17606992]

7. protein binding, enabled by Cd2ap [physical interaction: PMID 17606992]

8. protein binding, enabled by Arhgap27 [physical interaction: PMID 17606992]

Gene products: Arhgap27, Cd2ap